Caption: Schematic of “all-in-one” nanosensitizer platform. An “all-in-one” nanosensitizer platform by incorporating Ce6 and HCQ into angiopep-2 peptide-modified liposomes (designated ACHL) for orthotopic glioma theranostics was designed. An initial ultrasonic pulse (US1) destroyed the microbubbles and promoted the ACHL into the reversibly opened BBB, while a second ultrasonic stimulus (US2) generated the SDT effects. SDT-mediated mitophagy and its inhibition by HCQ were evaluated, along with the anti-glioma effects. The MAPK/p38 signaling pathway contributed to the progression of mitophagy induced by nanoCe6-SDT.
Paper: The crosstalk between sonodynamic therapy and autophagy in cancer. Yujie Zhang, et al. Front Pharmacol. 2022;13:961725. PMC9421066, F4
Pathway figure: Crosstalk between sonodynamic therapy and autophagy in cancer
